Pathway figure: Schematic depiction of the chemo-mechanical coupling and stress-dependent feedback mechanisms in our model
Paper: A chemo-mechanical free-energy-based approach to model durotaxis and extracellular stiffness-dependent contraction and polarization of cells. Vivek B. Shenoy, et al. Interface Focus. 2016 Feb 6;6(1):20150067. PMC4686242, F1

Caption: Schematic depiction of the chemo-mechanical coupling and stress-dependent feedback mechanisms in our model. Both Rho-ROCK and Ca-pathways control stress-dependent myosin motor recruitment and binding with the cytoskeleton. Under homeostatic conditions, the stress-fibre network applies tensile forces to the molecular complex at the focal adhesions [], which trigger a variety of biochemical processes. One of these events is the conformation change of Vinculin and p130Cas, exposing binding sites of SFKs [,]. SFKs act on Rho-GTPases by controlling the activity of GEFs and GAPs, and the increased activity of Rho promotes ROCK-mediated phosphorylation of MYPT, which, ultimately, downregulates motor unbinding []. The Ca2+pathway regulates the rapid binding of motors to the cytoskeleton. The cytoskeleton transmits tensile force into the cell membrane and activates stress-sensitive ion channels []. This process induces Ca2+ flux into the cytoplasm and promotes motor binding. The main outcome of these stress-dependent signalling pathways is that motors switch from inactive states (red) to active states (green), which causes an increase in the density of force dipoles and alignment in the direction of applied stress. Collectively, these force dipoles produce polarized contraction in cell-populated ECMs. This process is captured by the two-element model with an active element (green) that acts in parallel with the passive element that represents cell stiffness. Applied stress σ causes the contractility of the active element ρ to increase. (Online version in colour.)
